Relations of Homo sapiens SYCP2L in Comparative Toxicogenomics Database, through Pathway Commons

SYCP2L is affected by 4,4'-sulfonyldiphenol [PMID 31601247]; aflatoxin B1 [PMID 30157460]; benzo[a]pyrene [PMID 27901495]; butanal [PMID 26079696]; cisplatin [PMID 27594783]; fulvestrant [PMID 31601247]; hydroquinone [PMID 31256213]; pinostrobin [PMID 37777166]; trichostatin A [PMID 24935251]; valproic acid [PMID 24935251, 25979313, 28001369].